UNC45A: pathway-derived functional interactions
Reactome functional interaction network. Organism: Homo sapiens.

UNC45A is acted on by [expression control] ELF1, ZEB1.